Candidate Mus musculus genes, from OCR of the figure and alias matching: Mtor, Ctnnb1, Cm, Myc, ac

Caption: Other pathways. Aspirin/Salicylic has been shown to modulate a variety of signaling pathways which may also contribute to its anti-cancer effects. It is known to inhibit nuclear factor (NF)-κB pathway, activate the adenosine monophosphate activated protein kinase (AMPK) pathway, inhibit the Wnt/β-catenin signaling pathway, cause degradation of c-myc mRNA and proteins, and acetylate p53 leading to induction of p21 and Bax protein expression, to name a few. See text for details; additional pathways described in the text are not depicted in this figure. -P, phosphorylated protein; -Ac, acetylated protein.
Paper: Mechanisms of Colorectal Cancer Prevention by Aspirin—A Literature Review and Perspective on the Role of COX-Dependent and -Independent Pathways. Ranjini Sankaranarayanan, et al. Int J Mol Sci. 2020 Dec;21(23):9018. PMC7729916, F3
Pathway figure: Other pathways
